Curated chemical-gene interactions, Comparative Toxicogenomics Database
Organism: Oryctolagus cuniculus

Interactions in context:
- the compound binds to and affects the folding of ATP2A1 protein (PMID 16618114)
- the compound inhibits the reaction [[PYGM protein results in increased reduction of arsenic acid] which results in increased chemical synthesis of arsenite] (PMID 17693425)

Compound: Phosphates (MeSH D010710)
